Ligand: enzalutamide
Type: synthetic organic, approved drug

Targets:
- Androgen receptor [AR] (antagonist, selective; pIC50 7.4; human; PMID 19359544)
- Androgen receptor [AR] (antagonist; pIC50 6.7; human; PMID 26137992)
- Androgen receptor [Ar] (antagonist; pKi 7.1; rat; PMID 26137992)